MNXR206507: reaction in the MetaNetX namespace

Reaction: neurotensin + H2O = Neurotensin 1-10 + (2R)-2-{[(2S)-2-{[(2R)-2-amino-1-hydroxy-3-(4-hydroxyphenyl)propylidene]amino}-1-hydroxy-3-methylpentylidene]amino}-4-methylpentanoic acid
Mass and charge balanced.

The same reaction in each source database:
- VMH RE1062C: Water + Neurotensin => neurotensin 1-10 + neurotensin 11-13
- VMH RE1062M: Water + Neurotensin => neurotensin 1-10 + neurotensin 11-13
